1-(2-(3-(4-methoxyphenyl)propoxy)-4-methoxyphenylethyl)-1H-imidazole
Mus musculus, Comparative Toxicogenomics Database, MeSH C063159

1-(2-(3-(4-methoxyphenyl)propoxy)-4-methoxyphenylethyl)-1H-imidazole results in decreased activity of protein:
- Trpc6 (PMID 11179201)

Interactions in context:
- 1-(2-(3-(4-methoxyphenyl)propoxy)-4-methoxyphenylethyl)-1H-imidazole inhibits the reaction [Oxygen deficiency results in increased secretion of BDNF protein] (PMID 16553631)
- 1-(2-(3-(4-methoxyphenyl)propoxy)-4-methoxyphenylethyl)-1H-imidazole inhibits the reaction [LEP protein results in increased transport of Calcium] (PMID 20107083)
- 1-(2-(3-(4-methoxyphenyl)propoxy)-4-methoxyphenylethyl)-1H-imidazole inhibits the reaction [Oxygen deficiency results in increased phosphorylation of MYL9 protein] (PMID 20164382)
- 1-(2-(3-(4-methoxyphenyl)propoxy)-4-methoxyphenylethyl)-1H-imidazole inhibits the reaction [Lipopolysaccharides affects the localization of NFATC1 protein] (PMID 27246103)

Effects on cell and tissue processes:
- 1-(2-(3-(4-methoxyphenyl)propoxy)-4-methoxyphenylethyl)-1H-imidazole inhibits the reaction [[Lipopolysaccharides affects cellular calcium ion homeostasis] which results in increased abundance of Calcium], in Microglia, Cell Line, Transformed, Intracellular Space (PMID 27246103)
- 1-(2-(3-(4-methoxyphenyl)propoxy)-4-methoxyphenylethyl)-1H-imidazole inhibits the reaction [Tetradecanoylphorbol Acetate results in increased regulation of cell morphogenesis involved in phenotypic switching], in Microglia, Cell Line, Transformed (PMID 15781058)
